Pathway figure: Protein–protein interaction (PPI) network based on differentially expressed genes enriched in reproductive pathways in the ovary
Paper: Transcriptome analysis reveals KRAS as a crucial regulator of ovarian follicle development in Wuding chickens. Wei Zhu, et al. BMC Genomics. 2026;27(NA). PMC12903746, F4
Candidate Homo sapiens genes, from OCR of the figure and alias matching: FGFR4, HDAC2, FGF10, NDC80, MAP3K1, KRAS, KIT, CDT1, FGF20, NTRK1, MCM4, WEE2, NFATC1, TGFBR1, NTRK2, MCM5, TRIP13, MAP3K9, BDNF, TAB1, PPM1A, MRAS, AREG, CDKN2C, RASGRP3, PTPRR, RAP1B, IRAK4, TRAF2, NRK, FGF2, DUSP4, PDGFD, RAC2, CACNA2D4, PDS5B, MAD2L1BP, MAP3K2, AKT3, AURKB, CCNE2, YWHAZ, SGO1, FGF3, MOS, ANAPC5, E2F1, PIK3R1, PDE3B, SMC1B, CDK2, MCM3, ADCY1, CCNB3, KITLG, PPP3CA, CASP3, PRKACB, CDC6, CAMK2D, CDC26, FGF7, RBX1, CDR1, PPP2R5C, NTF3, PIK3CB, PAK1, MAP2K1, MAPK10, CALM2, CDC27, CHEK1, CDC20, CDC45, FZR1, ESPL1, RASA2, PPP3R1, IL1B, CCNB1, CCND3, INSR, MAPK11, CPEB1, MAPK12, AR, PRKCA, PPP2R5D, CDC25A, GNA12, TAOK1, KNL1, MAP2K6, GNAI1, ADCY9, BUB1, CALML4, YWHAH, MAP2K3, TRAF6, ATRX, FGF16, PDGFRB, CHEK2, EGF, MCM2, PTPN5, CCND1

Caption: Protein–protein interaction (PPI) network based on differentially expressed genes enriched in reproductive pathways in the ovary. The nodes are scaled and colored according to their connection degree
